SMC2: innate immunity interactions
Curated in InnateDB. Organism: Homo sapiens.

- MECOM interacts with SMC2 (physical association). anti bait coimmunoprecipitation, epithelial cell, ovary adenocarcinoma cell line, PMID 23858473